Curated chemical-gene interactions, Comparative Toxicogenomics Database
Organism: Homo sapiens

Interactions in context:
- [the compound binds to GRM5 protein] promotes the reaction [3,5-dihydroxyphenylglycine binds to and results in increased activity of GRM5 protein] (PMID 15608073)
- [the compound binds to GRM5 protein] promotes the reaction [Quisqualic Acid binds to and results in increased activity of GRM5 protein] (PMID 15608073)
- the compound inhibits the reaction [6-methyl-2-(phenylethynyl)pyridine analog binds to GRM5 protein] (PMID 15608073)

Compound: 3-cyano-N-(1,3-diphenyl-1H-pyrazol-5-yl)benzamide (MeSH C494553)
